- Escherichia coli O17:K52:H18 (strain UMN026 / ExPEC): purA (B7NGB1; by sequence model)
- Escherichia coli O1:K1 / APEC: purA (A1AJ82; by sequence model)
- Escherichia coli O45:K1 (strain S88 / ExPEC): purA (B7MKY1; by sequence model)
- Escherichia coli O6:H1 (strain CFT073 / ATCC 700928 / UPEC): purA (P0A7D5; by sequence model)
- Escherichia coli O6:K15:H31 (strain 536 / UPEC): purA (Q0T9L6; by sequence model)
- Escherichia coli O7:K1 (strain IAI39 / ExPEC): purA (B7NTN3; by sequence model)
- Escherichia coli O8 (strain IAI1): purA (B7M8T7; by sequence model)
- Escherichia coli O81 (strain ED1a): purA (B7MSJ5; by sequence model)
- Escherichia coli O9:H4 (strain HS): purA (A8A7S2; by sequence model)
- Escherichia fergusonii (strain ATCC 35469 / DSM 13698 / CCUG 18766 / IAM 14443 / JCM 21226 / LMG 7866 / NBRC 102419 / NCTC 12128 / CDC 0568-73): purA (B7LLV9; by sequence model)
- Exiguobacterium artemiae (strain DSM 17290 / CCUG 55495 / CIP 109462 / JCM 13490 / 255-15) (Exiguobacterium sibiricum): purA (B1YG93; by sequence model)
- Exiguobacterium sp. (strain ATCC BAA-1283 / AT1b): purA (C4L014; by sequence model)
- Fervidobacterium nodosum (strain ATCC 35602 / DSM 5306 / Rt17-B1): purA (A7HMJ8; by sequence model)
- Finegoldia magna (strain ATCC 29328 / DSM 20472 / WAL 2508) (Peptostreptococcus magnus): purA (B0RZL3; by sequence model)
- Flavobacterium johnsoniae (strain ATCC 17061 / DSM 2064 / JCM 8514 / BCRC 14874 / CCUG 350202 / NBRC 14942 / NCIMB 11054 / UW101) (Cytophaga johnsonae): purA (A5FHR3; by sequence model)
- Flavobacterium psychrophilum (strain ATCC 49511 / DSM 21280 / CIP 103535 / JIP02/86): purA (A6H0U4; by sequence model)
- Francisella philomiragia subsp. philomiragia (strain ATCC 25017 / CCUG 19701 / FSC 153 / O#319-036): purA (B0TVV8; by sequence model)
- Francisella tularensis subsp. holarctica (strain FTNF002-00 / FTA): purA (A7NEW1; by sequence model)
- Francisella tularensis subsp. holarctica (strain LVS): purA (Q2A167; by sequence model)
- Francisella tularensis subsp. holarctica (strain OSU18): purA (Q0BJY9; by sequence model)
- Francisella tularensis subsp. mediasiatica (strain FSC147): purA (B2SE78; by sequence model)
- Francisella tularensis subsp. novicida (strain ATCC 15482 / CCUG 33449 / U112): purA (A0Q4C3; by sequence model)
- Francisella tularensis subsp. tularensis (strain FSC 198): purA (Q14JN1; by sequence model)
- Francisella tularensis subsp. tularensis (strain SCHU S4 / Schu 4): purA (Q5NI78; by sequence model)
- Francisella tularensis subsp. tularensis (strain WY96-3418): purA (A4J037; by sequence model)
- Frankia alni (strain DSM 45986 / CECT 9034 / ACN14a): purA (Q0RBA3; by sequence model)
- Frankia casuarinae (strain DSM 45818 / CECT 9043 / HFP020203 / CcI3): purA (Q2J4S8; by sequence model)
- Fusarium vanettenii (strain ATCC MYA-4622 / CBS 123669 / FGSC 9596 / NRRL 45880 / 77-13-4) (Fusarium solani subsp. pisi): NECHADRAFT_40313 (C7Z193; by sequence model)
- Fusobacterium nucleatum: purA (O68581; by sequence model)
- Fusobacterium nucleatum subsp. nucleatum (strain ATCC 25586 / DSM 15643 / BCRC 10681 / CIP 101130 / JCM 8532 / KCTC 2640 / LMG 13131 / VPI 4355): purA (P58793; by sequence model)
- Gallus gallus (Chicken): ADSS2 (Q5ZJL5; by sequence model)
- Geobacillus kaustophilus (strain HTA426): purA (Q5KU76; by sequence model)
- Geobacillus sp. (strain WCH70): purA (C5D9W9; by sequence model)
- Geobacillus thermodenitrificans (strain NG80-2): purA (A4ITU9; by sequence model)
- Geobacter metallireducens (strain ATCC 53774 / DSM 7210 / GS-15): purA (Q39QK1; by sequence model)
- Geobacter sp. (strain M21): purA (C6DZQ7; by sequence model)
- Geobacter sulfurreducens (strain ATCC 51573 / DSM 12127 / PCA): purA (Q747F9; by sequence model)
- Geotalea daltonii (strain DSM 22248 / JCM 15807 / FRC-32) (Geobacter daltonii): purA (B9M1R2; by sequence model)
- Geotalea uraniireducens (strain Rf4) (Geobacter uraniireducens): purA (A5GC19; by sequence model)
- Gillisella ampelina (strain ATCC BAA-846 / DSM 112012 / S4) (Agrobacterium vitis): purA (B9JRD7; by sequence model)
- Glaesserella parasuis serovar 5 (strain SH0165) (Haemophilus parasuis): purA (B8F8E6; by sequence model)
- Gloeobacter violaceus (strain ATCC 29082 / PCC 7421): purA (Q7NG93; by sequence model)
- Gloeothece citriformis (strain PCC 7424) (Cyanothece sp. (strain PCC 7424)): purA (B7KCX9; by sequence model)
- Gluconacetobacter diazotrophicus (strain ATCC 49037 / DSM 5601 / CCUG 37298 / CIP 103539 / LMG 7603 / PAl5): purA (A9HLQ1; by sequence model)
- Gluconobacter oxydans (strain 621H) (Gluconobacter suboxydans): purA (Q5FQZ9; by sequence model)
- Granulibacter bethesdensis (strain ATCC BAA-1260 / CGDNIH1): purA (Q0BTV7; by sequence model)
- Haemophilus ducreyi (strain 35000HP / ATCC 700724): purA (Q7VKR5; by sequence model)
- Haemophilus influenzae (strain 86-028NP): purA (Q4QL68; by sequence model)
- Haemophilus influenzae (strain ATCC 51907 / DSM 11121 / KW20 / Rd): purA (P45283; by sequence model)
- Haemophilus influenzae (strain PittEE): purA (A5UCM6; by sequence model)
- Haemophilus influenzae (strain PittGG): purA (A5UIZ2; by sequence model)
- Hahella chejuensis (strain KCTC 2396): purA (Q2SBC8; by sequence model)
- Halalkalibacterium halodurans (strain ATCC BAA-125 / DSM 18197 / FERM 7344 / JCM 9153 / C-125) (Bacillus halodurans): purA (Q9K5R0; by sequence model)
- Haloarcula marismortui (strain ATCC 43049 / DSM 3752 / JCM 8966 / VKM B-1809) (Halobacterium marismortui): purA (Q5V2N1; by sequence model)
- Halobacterium salinarum (strain ATCC 29341 / DSM 671 / R1): purA (B0R4U8; by sequence model)
- Halobacterium salinarum (strain ATCC 700922 / JCM 11081 / NRC-1) (Halobacterium halobium): purA (Q9HQM6; by sequence model)
- Halorhodospira halophila (strain DSM 244 / SL1) (Ectothiorhodospira halophila (strain DSM 244 / SL1)): purA (A1WUT0; by sequence model)
- Halothermothrix orenii (strain H 168 / OCM 544 / DSM 9562): purA (B8D1A3; by sequence model)
- Hamiltonella defensa subsp. Acyrthosiphon pisum (strain 5AT): purA (C4K3C2; by sequence model)
- Helicobacter acinonychis (strain Sheeba): purA (Q17W85; by sequence model)
- Helicobacter hepaticus (strain ATCC 51449 / 3B1): purA (Q7VHL2; by sequence model)
- Helicobacter pylori (strain ATCC 700392 / 26695) (Campylobacter pylori): purA (P56137; by sequence model)
- Helicobacter pylori (strain DSM 105292 / G27): purA (B5ZA21; by sequence model)
- Helicobacter pylori (strain HPAG1): purA (Q1CUP8; by sequence model)
- Helicobacter pylori (strain J99 / ATCC 700824) (Campylobacter pylori J99): purA (Q9ZMI1; by sequence model)
- Helicobacter pylori (strain P12): purA (B6JKI4; by sequence model)
- Helicobacter pylori (strain Shi470): purA (B2US87; by sequence model)
- Heliobacterium modesticaldum (strain ATCC 51547 / Ice1): purA (B0TA52; by sequence model)
- Herminiimonas arsenicoxydans: purA (A4G4L2; by sequence model)
- Histophilus somni (strain 129Pt) (Haemophilus somnus): purA (Q0I4Q5; by sequence model)
- Histophilus somni (strain 2336) (Haemophilus somnus): purA (B0UW92; by sequence model)
- Histoplasma mississippiense (Darling's disease fungus): HCAG_06743 (A6R8V2; by sequence model)
- Hydrogenobaculum sp. (strain Y04AAS1): purA (B4U9K9; by sequence model)
- Hydrogenovibrio crunogenus (strain DSM 25203 / XCL-2) (Thiomicrospira crunogena): purA (Q31GN4; by sequence model)
- Hyphomonas neptunium (strain ATCC 15444): purA (Q0BXJ3; by sequence model)
- Idiomarina loihiensis (strain ATCC BAA-735 / DSM 15497 / L2-TR): purA (Q5QW95; by sequence model)
- Jannaschia sp. (strain CCS1): purA (Q28MG6; by sequence model)
- Kineococcus radiotolerans (strain ATCC BAA-149 / DSM 14245 / SRS30216): purA (A6WFJ3; by sequence model)
- Klebsiella pneumoniae subsp. pneumoniae (strain ATCC 700721 / MGH 78578): purA (A6TH93; by sequence model)
- Klebsiella variicola (strain 342) (Klebsiella pneumoniae): purA (B5Y325; by sequence model)
- Kluyveromyces lactis (strain ATCC 8585 / CBS 2359 / DSM 70799 / NBRC 1267 / NRRL Y-1140 / WM37) (Yeast) (Candida sphaerica): KLLA0D19426g (Q6CQ65; by sequence model)
- Kocuria rhizophila (strain ATCC 9341 / DSM 348 / NBRC 103217 / DC2201): purA (B2GL12; by sequence model)
- Komagataella phaffii (strain GS115 / ATCC 20864) (Yeast) (Pichia pastoris): PAS_chr4_0613 (C4R8E8; by sequence model)
- Koribacter versatilis (strain Ellin345): purA (Q1IJT2; by sequence model)
- Laccaria bicolor (strain S238N-H82 / ATCC MYA-4686) (Bicoloured deceiver) (Laccaria laccata var. bicolor): LACBIDRAFT_295311 (B0DQB9; by sequence model); LACBIDRAFT_333008 (B0DUI8; by sequence model)
- Lachancea thermotolerans (strain ATCC 56472 / CBS 6340 / NRRL Y-8284) (Yeast) (Kluyveromyces thermotolerans): KLTH0B08118g (C5DD42; by sequence model)
- Lacticaseibacillus casei (strain BL23) (Lactobacillus casei): purA (B3W7G1; by sequence model)
- Lacticaseibacillus paracasei (strain ATCC 334 / BCRC 17002 / CCUG 31169 / CIP 107868 / KCTC 3260 / NRRL B-441) (Lactobacillus paracasei): purA (Q03CT6; by sequence model)
- Lactiplantibacillus plantarum (strain ATCC BAA-793 / NCIMB 8826 / WCFS1) (Lactobacillus plantarum): purA (Q88SV6; by sequence model)
- Lactobacillus acidophilus (strain ATCC 700396 / NCK56 / N2 / NCFM): purA (Q5FHY4; by sequence model)
- Lactobacillus delbrueckii subsp. bulgaricus (strain ATCC 11842 / DSM 20081 / BCRC 10696 / JCM 1002 / NBRC 13953 / NCIMB 11778 / NCTC 12712 / WDCM 00102 / Lb 14): purA (Q1GBV4; by sequence model)
- Lactobacillus gasseri (strain ATCC 33323 / DSM 20243 / BCRC 14619 / CIP 102991 / JCM 1131 / KCTC 3163 / NCIMB 11718 / NCTC 13722 / AM63): purA (Q045S7; by sequence model)
- Lactobacillus helveticus (strain DPC 4571): purA (A8YTK4; by sequence model)
- Lactobacillus johnsonii (strain CNCM I-12250 / La1 / NCC 533): purA (Q74KY3; by sequence model)
- Lactococcus lactis subsp. cremoris (strain MG1363): purA (A2RN80; by sequence model)
- Lactococcus lactis subsp. cremoris (strain SK11): purA (Q02WK8; by sequence model)
- Lactococcus lactis subsp. lactis (strain IL1403) (Streptococcus lactis): purA (Q9CE93; by sequence model)
- Latilactobacillus sakei subsp. sakei (strain 23K) (Lactobacillus sakei subsp. sakei): purA (Q38ZL5; by sequence model)
- Lawsonia intracellularis (strain PHE/MN1-00): purA (Q1MRW8; by sequence model)
- Legionella pneumophila: purA (Q8RNM2; by sequence model)
- Legionella pneumophila (strain Corby): purA (A5IHA9; by sequence model)
- Legionella pneumophila (strain Lens): purA (Q5WZ56; by sequence model)
- Legionella pneumophila (strain Paris): purA (Q5X7Q5; by sequence model)
- Legionella pneumophila subsp. pneumophila (strain Philadelphia 1 / ATCC 33152 / DSM 7513): purA (Q5ZY86; by sequence model)
- Leifsonia xyli subsp. xyli (strain CTCB07): purA (Q6ACB0; by sequence model)
- Leishmania braziliensis: LbrM13_V2.0970 (A4H7A3; by sequence model)
- Leishmania donovani: ADSS (A7LBL2; by sequence model)
- Leishmania infantum: LinJ13.1120 (A4HVP7; by sequence model)
- Leishmania major: LmjF13.1190 (Q4QG35; by sequence model)
- Leptospira interrogans serogroup Icterohaemorrhagiae serovar Lai (strain 56601): purA (Q8F738; by sequence model)
- Leptospira interrogans serogroup Icterohaemorrhagiae serovar copenhageni (strain Fiocruz L1-130): purA (Q72PA7; by sequence model)
- Leuconostoc citreum (strain KM20): purA (B1N002; by sequence model)
- Leuconostoc mesenteroides subsp. mesenteroides (strain ATCC 8293 / DSM 20343 / BCRC 11652 / CCM 1803 / JCM 6124 / NCDO 523 / NBRC 100496 / NCIMB 8023 / NCTC 12954 / NRRL B-1118 / 37Y): purA (Q03W69; by sequence model)
- Levilactobacillus brevis (strain ATCC 367 / BCRC 12310 / CIP 105137 / JCM 1170 / LMG 11437 / NCIMB 947 / NCTC 947) (Lactobacillus brevis): purA (Q03TS9; by sequence model)
- Ligilactobacillus salivarius (strain UCC118) (Lactobacillus salivarius): purA (Q1WRH2; by sequence model)
- Limosilactobacillus fermentum (strain NBRC 3956 / LMG 18251) (Lactobacillus fermentum): purA (B2GEZ1; by sequence model)
- Limosilactobacillus reuteri (strain DSM 20016) (Lactobacillus reuteri): purA (A5VHM0; by sequence model)
- Limosilactobacillus reuteri subsp. reuteri (strain JCM 1112) (Lactobacillus reuteri): purA (B2G550; by sequence model)
- Listeria innocua serovar 6a (strain ATCC BAA-680 / CLIP 11262): purA (Q92FQ5; by sequence model)
- Listeria monocytogenes serotype 4a (strain HCC23): purA (B8DAL0; by sequence model)
- Listeria monocytogenes serotype 4b (strain CLIP80459): purA (C1KV62; by sequence model)
- Listeria monocytogenes serotype 4b (strain F2365): purA (Q725A8; by sequence model)
- Listeria monocytogenes serovar 1/2a (strain ATCC BAA-679 / EGD-e): purA (Q8YAR1; by sequence model)
- Listeria welshimeri serovar 6b (strain ATCC 35897 / DSM 20650 / CCUG 15529 / CIP 8149 / NCTC 11857 / SLCC 5334 / V8): purA (A0AEN2; by sequence model)
- Lodderomyces elongisporus (strain ATCC 11503 / CBS 2605 / JCM 1781 / NBRC 1676 / NRRL YB-4239) (Yeast) (Saccharomyces elongisporus): LELG_00479 (A5DSZ3; by sequence model)
- Lysinibacillus sphaericus (strain C3-41): purA (B1HPK4; by sequence model)
- Magnetococcus marinus (strain ATCC BAA-1437 / JCM 17883 / MC-1): purA (A0L7T9; by sequence model)
- Malacoplasma penetrans (strain HF-2) (Mycoplasma penetrans): purA (Q8EVI1; by sequence model)
- Malassezia globosa (strain ATCC MYA-4612 / CBS 7966) (Dandruff-associated fungus): MGL_2020 (A8Q0E3; by sequence model)
- Mannheimia succiniciproducens (strain KCTC 0769BP / MBEL55E): purA (Q65S32; by sequence model)
- Maricaulis maris (strain MCS10) (Caulobacter maris): purA (Q0AS86; by sequence model)
- Maridesulfovibrio salexigens (strain ATCC 14822 / DSM 2638 / NCIMB 8403 / VKM B-1763) (Desulfovibrio salexigens): purA (C6BRT2; by sequence model)
- Marinobacter nauticus (strain ATCC 700491 / DSM 11845 / VT8) (Marinobacter aquaeolei): purA (A1U4C0; by sequence model)
- Marinomonas sp. (strain MWYL1): purA (A6VYL0; by sequence model)
- Mesoplasma florum (strain ATCC 33453 / NBRC 100688 / NCTC 11704 / L1) (Acholeplasma florum): purA (Q6F243; by sequence model)
- Mesorhizobium japonicum (strain LMG 29417 / CECT 9101 / MAFF 303099) (Mesorhizobium loti (strain MAFF 303099)): purA (Q98F97; by sequence model)
- Methanobrevibacter smithii (strain ATCC 35061 / DSM 861 / OCM 144 / PS): purA (A5UN95; by sequence model)
- Methanocaldococcus jannaschii (strain ATCC 43067 / DSM 2661 / JAL-1 / JCM 10045 / NBRC 100440) (Methanococcus jannaschii): purA (Q57981; by sequence model)
- Methanococcoides burtonii (strain DSM 6242 / NBRC 107633 / OCM 468 / ACE-M): purA (Q12ZI9; by sequence model)
- Methanococcus aeolicus (strain ATCC BAA-1280 / DSM 17508 / OCM 812 / Nankai-3): purA (A6UT04; by sequence model)
- Methanococcus maripaludis (strain C5 / ATCC BAA-1333): purA (A4FW92; by sequence model)
- Methanococcus maripaludis (strain C6 / ATCC BAA-1332): purA (A9A9N1; by sequence model)
- Methanococcus maripaludis (strain C7 / ATCC BAA-1331): purA (A6VH18; by sequence model)
- Methanococcus maripaludis (strain DSM 14266 / JCM 13030 / NBRC 101832 / S2 / LL): purA (Q6LXC0; by sequence model)
- Methanococcus vannielii (strain ATCC 35089 / DSM 1224 / JCM 13029 / OCM 148 / SB): purA (A6UQ77; by sequence model)
- Methanosarcina acetivorans (strain ATCC 35395 / DSM 2834 / JCM 12185 / C2A): purA2 (Q8TIM8; by sequence model); purA1 (Q8TPJ2; by sequence model)
- Methanosarcina barkeri (strain Fusaro / DSM 804): purA (Q46FF6; by sequence model)
- Methanosarcina mazei (strain ATCC BAA-159 / DSM 3647 / Goe1 / Go1 / JCM 11833 / OCM 88) (Methanosarcina frisia): purA (Q8PYQ9; by sequence model)
- Methanosphaera stadtmanae (strain ATCC 43021 / DSM 3091 / JCM 11832 / MCB-3): purA (Q2NFM9; by sequence model)
- Methanothermobacter thermautotrophicus (strain ATCC 29096 / DSM 1053 / JCM 10044 / NBRC 100330 / Delta H) (Methanobacterium thermoautotrophicum): purA (O26712; by sequence model)
- Methanothrix thermoacetophila (strain DSM 6194 / JCM 14653 / NBRC 101360 / PT) (Methanosaeta thermophila): purA (A0B8Q8; by sequence model)
- Methylibium petroleiphilum (strain ATCC BAA-1232 / LMG 22953 / PM1): purA (A2SHA4; by sequence model)
- Methylobacillus flagellatus (strain ATCC 51484 / DSM 6875 / VKM B-1610 / KT): purA (Q1H0Y6; by sequence model)
- Methylobacterium nodulans (strain LMG 21967 / CNCM I-2342 / ORS 2060): purA (B8IPM5; by sequence model)
- Methylobacterium radiotolerans (strain ATCC 27329 / DSM 1819 / JCM 2831 / NBRC 15690 / NCIMB 10815 / 0-1): purA (B1M1K0; by sequence model)
- Methylobacterium sp. (strain 4-46): purA (B0UJ78; by sequence model)
- Methylocella silvestris (strain DSM 15510 / CIP 108128 / LMG 27833 / NCIMB 13906 / BL2): purA (B8EK29; by sequence model)
- Methylococcus capsulatus (strain ATCC 33009 / NCIMB 11132 / Bath): purA (Q606N8; by sequence model)
- Methylorubrum extorquens (strain CM4 / NCIMB 13688) (Methylobacterium extorquens): purA (B7L289; by sequence model)
- Methylorubrum populi (strain ATCC BAA-705 / NCIMB 13946 / BJ001) (Methylobacterium populi): purA (B1Z962; by sequence model)
- Meyerozyma guilliermondii (strain ATCC 6260 / CBS 566 / DSM 6381 / JCM 1539 / NBRC 10279 / NRRL Y-324) (Yeast) (Candida guilliermondii): PGUG_03145 (A5DIP4; by sequence model)
- Micrococcus luteus (strain ATCC 4698 / DSM 20030 / JCM 1464 / CCM 169 / CCUG 5858 / IAM 1056 / NBRC 3333 / NCIMB 9278 / NCTC 2665 / VKM Ac-2230) (Micrococcus lysodeikticus): purA (C5C8H9; by sequence model)
- Microcystis aeruginosa (strain NIES-843 / IAM M-2473): purA (B0JXF6; by sequence model)
- Monosiga brevicollis (Choanoflagellate): 20027 (A9UTP3; by sequence model)
- Moorella thermoacetica (strain ATCC 39073 / JCM 9320): purA (Q2RG43; by sequence model)
- Mycobacterium avium (strain 104): purA (A0QLW6; by sequence model)
- Mycobacterium bovis (strain ATCC BAA-935 / AF2122/97): purA (P65881; by sequence model)
- Mycobacterium bovis (strain BCG / Pasteur 1173P2): purA (A1KFH8; by sequence model)
- Mycobacterium bovis (strain BCG / Tokyo 172 / ATCC 35737 / TMC 1019): purA (C1AK32; by sequence model)
- Mycobacterium leprae (strain Br4923): purA (B8ZU80; by sequence model)
- Mycobacterium leprae (strain TN): purA (O69595; by sequence model)
- Mycobacterium marinum (strain ATCC BAA-535 / M): purA (B2HPW4; by sequence model)
- Mycobacterium sp. (strain JLS): purA (A3PTT9; by sequence model)
- Mycobacterium sp. (strain KMS): purA (A1UA84; by sequence model)
- Mycobacterium sp. (strain MCS): purA (Q1BEP8; by sequence model)
- Mycobacterium tuberculosis (strain ATCC 25177 / H37Ra): purA (A5TZ84; by sequence model)
- Mycobacterium tuberculosis (strain ATCC 25618 / H37Rv): purA (P9WHN3; by sequence model)
- Mycobacterium tuberculosis (strain CDC 1551 / Oshkosh): purA (P9WHN2; by sequence model)
- Mycobacterium ulcerans (strain Agy99): purA (A0PS01; by sequence model)
- Mycobacteroides abscessus (strain ATCC 19977 / DSM 44196 / CCUG 20993 / CIP 104536 / JCM 13569 / NCTC 13031 / TMC 1543 / L948) (Mycobacterium abscessus): purA (B1MIV1; by sequence model)
- Mycolicibacterium gilvum (strain PYR-GCK) (Mycobacterium gilvum (strain PYR-GCK)): purA (A4T142; by sequence model)
- Mycolicibacterium paratuberculosis (strain ATCC BAA-968 / K-10) (Mycobacterium paratuberculosis): purA (Q73T50; by sequence model)
- Mycolicibacterium smegmatis (strain ATCC 700084 / mc(2)155) (Mycobacterium smegmatis): purA (A0QQH7; by sequence model)
- Mycolicibacterium vanbaalenii (strain DSM 7251 / JCM 13017 / BCRC 16820 / KCTC 9966 / NRRL B-24157 / PYR-1) (Mycobacterium vanbaalenii): purA (A1T2W5; by sequence model)
- Mycoplasma capricolum subsp. capricolum (strain California kid / ATCC 27343 / NCTC 10154): purA (Q2SR96; by sequence model)
- Mycoplasma mycoides subsp. mycoides SC (strain CCUG 32753 / NCTC 10114 / PG1): purA (Q6MSC7; by sequence model)
- Mycosarcoma maydis (Corn smut fungus) (Ustilago maydis): UMAG_03851 (Q4P7R2; by sequence model)
- Myxococcus xanthus (strain DK1622): purA (Q1D936; by sequence model)
- Natranaerobius thermophilus (strain ATCC BAA-1301 / DSM 18059 / JW/NM-WN-LF): purA (B2A449; by sequence model)
- Natronomonas pharaonis (strain ATCC 35678 / DSM 2160 / CIP 103997 / JCM 8858 / NBRC 14720 / NCIMB 2260 / Gabara) (Halobacterium pharaonis): purA (Q3ISN0; by sequence model)
- Nautilia profundicola (strain ATCC BAA-1463 / DSM 18972 / AmH): purA (B9L6S4; by sequence model)
- Neisseria gonorrhoeae (strain ATCC 700825 / FA 1090): purA (Q5F9J5; by sequence model)
- Neisseria gonorrhoeae (strain NCCP11945): purA (B4RK98; by sequence model)
- Neisseria meningitidis serogroup A / serotype 4A (strain DSM 15465 / Z2491): purA (Q9JV25; by sequence model)
- Neisseria meningitidis serogroup B (strain ATCC BAA-335 / MC58): purA (Q9K012; by sequence model)
- Neisseria meningitidis serogroup C (strain 053442): purA (A9M3P7; by sequence model)
- Neisseria meningitidis serogroup C / serotype 2a (strain ATCC 700532 / DSM 15464 / FAM18): purA (A1KT71; by sequence model)
- Neurospora crassa (strain ATCC 24698 / 74-OR23-1A / CBS 708.71 / DSM 1257 / FGSC 987): NCU09789 (Q7S604; by sequence model)
- Nicotiana tabacum (Common tobacco): PURA (Q6T7E8; by sequence model)
- Nitratidesulfovibrio vulgaris (strain ATCC 29579 / DSM 644 / CCUG 34227 / NCIMB 8303 / VKM B-1760 / Hildenborough) (Desulfovibrio vulgaris): purA (Q725K9; by sequence model)
- Nitratidesulfovibrio vulgaris (strain DP4) (Desulfovibrio vulgaris): purA (A1V9U1; by sequence model)
- Nitratidesulfovibrio vulgaris (strain DSM 19637 / Miyazaki F) (Desulfovibrio vulgaris): purA (B8DQ18; by sequence model)
- Nitratiruptor sp. (strain SB155-2): purA (A6Q5H2; by sequence model)
- Nitrobacter hamburgensis (strain DSM 10229 / NCIMB 13809 / X14): purA (Q1QP77; by sequence model)
- Nitrobacter winogradskyi (strain ATCC 25391 / DSM 10237 / CIP 104748 / NCIMB 11846 / Nb-255): purA (Q3SNC6; by sequence model)
- Nitrosococcus oceani (strain ATCC 19707 / BCRC 17464 / JCM 30415 / NCIMB 11848 / C-107): purA (Q3J808; by sequence model)
- Nitrosomonas europaea (strain ATCC 19718 / CIP 103999 / KCTC 2705 / NBRC 14298): purA (Q82V29; by sequence model)
- Nitrosomonas eutropha (strain DSM 101675 / C91 / Nm57): purA (Q0AHF5; by sequence model)
- Nitrosospira multiformis (strain ATCC 25196 / NCIMB 11849 / C 71): purA (Q2YBX2; by sequence model)
- Nocardia farcinica (strain IFM 10152): purA (Q5YNL6; by sequence model)
- Nocardioides sp. (strain ATCC BAA-499 / JS614): purA (A1SPV6; by sequence model)
- Nostoc punctiforme (strain ATCC 29133 / PCC 73102): purA (B2J8B7; by sequence model)
- Nostoc sp. (strain PCC 7120 / SAG 25.82 / UTEX 2576): purA (Q8YMZ0; by sequence model)
- Novosphingobium aromaticivorans (strain ATCC 700278 / DSM 12444 / CCUG 56034 / CIP 105152 / NBRC 16084 / F199): purA (Q2G4V4; by sequence model)
- Oceanobacillus iheyensis (strain DSM 14371 / CIP 107618 / JCM 11309 / KCTC 3954 / HTE831): purA (Q8EKX9; by sequence model)
- Oenococcus oeni (strain ATCC BAA-331 / PSU-1): purA (Q04EU8; by sequence model)
- Oleidesulfovibrio alaskensis (strain ATCC BAA-1058 / DSM 17464 / G20) (Desulfovibrio alaskensis): purA (Q317B9; by sequence model)
- Oryza sativa subsp. indica (Rice): PURA (A2XD35; by sequence model)
- Oryza sativa subsp. japonica (Rice): PURA1 (Q10R17; by sequence model); PURA2 (Q851S8; by sequence model)
- Ostreococcus lucimarinus (strain CCE9901): PURA (A4RYD2; by sequence model)
- Ostreococcus tauri (Marine green alga): PURA (Q017T9; by sequence model)
- Paenarthrobacter aurescens (strain TC1): purA (A1R2A8; by sequence model)
- Parabacteroides distasonis (strain ATCC 8503 / DSM 20701 / CIP 104284 / JCM 5825 / NCTC 11152): purA (A6LIF5; by sequence model)
- Paraburkholderia phymatum (strain DSM 17167 / CIP 108236 / LMG 21445 / STM815) (Burkholderia phymatum): purA (B2JIU0; by sequence model)
- Paraburkholderia phytofirmans (strain DSM 17436 / LMG 22146 / PsJN) (Burkholderia phytofirmans): purA (B2SXR9; by sequence model)
- Paraburkholderia xenovorans (strain LB400): purA (Q13X40; by sequence model)
- Paracidovorax citrulli (strain AAC00-1) (Acidovorax citrulli): purA (A1TM37; by sequence model)
- Paracoccidioides brasiliensis (strain Pb03): PABG_02407 (C0S3Z3; by sequence model)
- Paracoccidioides brasiliensis (strain Pb18): PADG_00832 (C1FYF6; by sequence model)
- Paracoccidioides lutzii (strain ATCC MYA-826 / Pb01) (Paracoccidioides brasiliensis): PAAG_02170 (C1GUH5; by sequence model)
- Paracoccus denitrificans (strain Pd 1222): purA (A1AZM1; by sequence model)
- Parafrankia sp. (strain EAN1pec): purA (A8LDR3; by sequence model)
- Paramagnetospirillum magneticum (strain ATCC 700264 / AMB-1) (Magnetospirillum magneticum): purA (Q2W2D1; by sequence model)
- Paramecium tetraurelia: GSPATT00004603001 (A0BD92; by sequence model)
- Parastagonospora nodorum (strain SN15 / ATCC MYA-4574 / FGSC 10173) (Glume blotch fungus) (Phaeosphaeria nodorum): SNOG_15719 (Q0TXG3; by sequence model)
- Parasynechococcus marenigrum (strain WH8102): purA (Q7U5D4; by sequence model)
- Parvibaculum lavamentivorans (strain DS-1 / DSM 13023 / NCIMB 13966): purA (A7HV25; by sequence model)
- Pasteurella multocida (strain Pm70): purA (P57889; by sequence model)
- Paulinella chromatophora (Freshwater filose amoeba): PCC_0881 (B1X5S1; by sequence model)
- Pectobacterium atrosepticum (strain SCRI 1043 / ATCC BAA-672) (Erwinia carotovora subsp. atroseptica): purA (Q6D072; by sequence model)
- Pectobacterium carotovorum subsp. carotovorum (strain PC1): purA (C6DFJ2; by sequence model)
- Pediococcus pentosaceus (strain ATCC 25745 / CCUG 21536 / LMG 10740 / 183-1w): purA (Q03ET4; by sequence model)
- Pelagibacter ubique (strain HTCC1062): purA (Q4FN13; by sequence model)
- Pelobacter propionicus (strain DSM 2379 / NBRC 103807 / OttBd1): purA (A1ALC9; by sequence model)
- Pelodictyon phaeoclathratiforme (strain DSM 5477 / BU-1): purA (B4SC75; by sequence model)
- Pelotomaculum thermopropionicum (strain DSM 13744 / JCM 10971 / SI): purA (A5CY74; by sequence model)
- Penicillium rubens (strain ATCC 28089 / DSM 1075 / NRRL 1951 / Wisconsin 54-1255) (Penicillium chrysogenum): Pc06g01770 (B6GWE7; by sequence model)
- Petrotoga mobilis (strain DSM 10674 / SJ95): purA (A9BHV4; by sequence model)
- Phaeodactylum tricornutum (strain CCAP 1055/1): PHATRDRAFT_26256 (B7FUM7; by sequence model)
- Phenylobacterium zucineum (strain HLK1): purA (B4RDX2; by sequence model)
- Phocaeicola vulgatus (strain ATCC 8482 / DSM 1447 / JCM 5826 / CCUG 4940 / NBRC 14291 / NCTC 11154) (Bacteroides vulgatus): purA (A6L1X1; by sequence model)
- Photobacterium profundum (strain SS9): purA (Q6LM35; by sequence model)
- Photorhabdus laumondii subsp. laumondii (strain DSM 15139 / CIP 105565 / TT01) (Photorhabdus luminescens subsp. laumondii): purA2 (Q7MAX9; by sequence model); purA1 (Q7N8D4; by sequence model)
- Physcomitrium patens (Spreading-leaved earth moss) (Physcomitrella patens): PURA1 (A9SCV9; by sequence model); PURA2 (A9TIK2; by sequence model)
- Phytophthora infestans (strain T30-4) (Potato late blight agent): PITG_16736 (D0NVH9; by sequence model)
- Picosynechococcus sp. (strain ATCC 27264 / PCC 7002 / PR-6) (Agmenellum quadruplicatum): purA (B1XIL5; by sequence model)
- Picrophilus torridus (strain ATCC 700027 / DSM 9790 / JCM 10055 / NBRC 100828 / KAW 2/3): purA (Q6L2M3; by sequence model)

Enzyme classification: EC 6.3.4.4, adenylosuccinate synthase
Gene Ontology function: GO:0004019 adenylosuccinate synthase activity
Cross-references: EcoCyc ADENYLOSUCCINATE-SYNTHASE-RXN; MetaCyc ADENYLOSUCCINATE-SYNTHASE-RXN; M-CSA M0065; Reactome R-HSA-111524.7; KEGG R01135
Rhea entry RHEA:15753. (part 2 of 3)
